MNXR172992: 15222

Reaction: Na(+) [side 1] + 4-methyl-2-oxopentanoate [side 1] = Na(+) [side 2] + 4-methyl-2-oxopentanoate [side 2]
Mass and charge balanced. Transport between compartments.
Compounds:
- Na(+) (MNXM27; chebi:29101), Na, charge 1, SMILES [Na+]
- 4-methyl-2-oxopentanoate (MNXM404; chebi:17865), C6H9O3, charge -1, SMILES CC(C)CC(=O)C(=O)[O-]

The same reaction in each source database:
- SABIO-RK 15222#1 (15222): Na+ [inside] + 4-Methyl-2-oxopentanoate [inside] <=> Na+ [outside] + 4-Methyl-2-oxopentanoate [outside]
